EC 1.16.1.10: ferric-chelate reductase [NAD(P)H] (BRENDA)
Reaction: 2 Fe(II)-siderophore + NAD(P)+ + H+ = 2 Fe(III)-siderophore + NAD(P)H
Class: Oxidoreductases > Oxidizing metal ions > With NAD+ or NADP+ as acceptor
Synonyms: AF0830, ferric reductase, ferric-chelate reductase (NAD(P)H)

Feinberg, L.F.; Holden, J.F. Characterization of dissimilatory Fe(III) versus NO3- reduction in the hyperthermophilic archaeon Pyrobaculum aerophilum (2006), J. Bacteriol., 188, 525-531.
Organisms: Pyrobaculum aerophilum, Pyrobaculum aerophilum DSM 7523
Substrates and products: 2 Fe(III)-ferrozine + NADPH -> 2 Fe(II)-ferrozine + NADP+ + H+ [Pyrobaculum aerophilum, Pyrobaculum aerophilum DSM 7523]; 2 Fe3+ + 3 ferrozine + NADH -> 2 Fe(II)-ferrozine + NAD+ + H+ [Pyrobaculum aerophilum, Pyrobaculum aerophilum DSM 7523]
Cofactors: NADH (rates with NADPH as the electron donor are not significantly different from those with NADH as the donor, activity in cell extract, enzyme not purified) [Pyrobaculum aerophilum]; NADPH (rates with NADPH as the electron donor are not significantly different from those with NADH as the donor, activity in cell extract, enzyme not purified) [Pyrobaculum aerophilum]
Function: physiological function (dissimilatory reduction of iron) [Pyrobaculum aerophilum]
Localisation: cytoplasm [Pyrobaculum aerophilum]; membrane [Pyrobaculum aerophilum]
Source tissue: culture condition:ferric citrate-grown cell (NADH-dependent ferric reductase activity increases approximately 100fold in whole-cell extracts from iron-grown cells relative to those from nitrate-grown cells) [Pyrobaculum aerophilum]; culture condition:nitrate-grown cell (NADH-dependent ferric reductase activity increases approximately 100fold in whole-cell extracts from iron-grown cells relative to those from nitrate-grown cells) [Pyrobaculum aerophilum]
pH optimum: 6.5 (assay at) [Pyrobaculum aerophilum]
Temperature optimum: 80 °C (assay at) [Pyrobaculum aerophilum]

Vadas, A.; Monbouquette, H.G.; Johnson, E.; Schroeder, I. Identification and characterization of a novel ferric reductase from the hyperthermophilic archaeon Archaeoglobus fulgidus (1999), J. Biol. Chem., 274, 36715-36721.
Organisms: Archaeoglobus fulgidus
Protein: feR (O29428)
Substrates and products: 2 Fe(III)-EDTA + NADH -> 2 Fe(II)-EDTA + NAD+ + H+ (no activity is obtained with uncomplexed Fe3+, i.e. FeCl3 and Fe(OH)3, with the menaquinone analog dimethylnaphthoquinone or with Fe2+-EDTA. The enzyme does not reduce EDTA-chelated Ag+ and Cu2+. With Fe3+-EDTA as the electron acceptor, the purified enzyme exhibits a slightly higher affinity and Vmax for NADH than for NADPH as the electron donor); 2 Fe(III)-EDTA + NADPH -> 2 Fe(II)-EDTA + NADP+ + H+ (no activity is obtained with uncomplexed Fe3+, i.e. FeCl3 and Fe(OH)3, with the menaquinone analog dimethylnaphthoquinone or with Fe2+-EDTA. The enzyme does not reduce EDTA-chelated Ag+ and Cu2+. With Fe3+-EDTA as the electron acceptor, the purified enzyme exhibits a slightly higher affinity and Vmax for NADH than for NADPH as the electron donor); the ferric reductase also functions as an NAD(P)H:flavin oxidoreductase
Cofactors: FMN (flavoprotein, enzyme bound flavin is involved in catalysis, contains 1.4 FMN per monomer, non-covalently bound to the enzyme); NADH (with Fe3+-EDTA as the electron acceptor, the purified enzyme exhibits a slightly higher affinity and Vmax for NADH than for NADPH as the electron donor); NADPH (with Fe3+-EDTA as the electron acceptor, the purified enzyme exhibits a slightly higher affinity and Vmax for NADH than for NADPH as the electron donor)
Metals and ions: the enzyme does not require Mg2+ for optimal activity
KM: 0.061 mM for NADH (pH 7.0, 85°C); 0.066 mM for Fe(III)-EDTA (pH 7.0, 85°C, cosubstrate: NADPH); 0.08 mM for NADPH (pH 7.0, 85°C)
Specific activity: 3503 µmol/min/mg (pH 7.0, 85°C)
Localisation: high cellular abundance, 0.75% of the total soluble protein
Subunits: homodimer (2 * 18000, SDS-PAGE); homodimer (2 * 18659, calculated from sequence)
Molecular weight: 18000 Da (2 * 18000, SDS-PAGE); 18659 Da (2 * 18659, calculated from sequence); 40000 Da (gel filtration)
pH optimum: 7
pH range: 6-8 (pH 6.0: about 40% of maximal activity, pH 8.0: about 60% of maximal activity)
Temperature optimum: 85 °C (assay at); 88 °C
Temperature range: 50-100 °C (50°C: about 50% of maximal activity, 100°C: about 50% of maximal activity)
pI: 5.84 (calculated from sequence)
Names used: AF0830; ferric reductase

Chiu, H.J.; Johnson, E.; Schroeder, I.; Rees, D.C. Crystal structures of a novel ferric reductase from the hyperthermophilic archaeon Archaeoglobus fulgidus and its complex with NADP+ (2001), Structure, 9, 311-319.
Organisms: Archaeoglobus fulgidus
Protein: feR (O29428)
Localisation: high cellular abundance, 0.75% of the total soluble protein
Crystal structure: crystals of the homodimeric enzyme are grown at 4°C by the hanging drop vapor diffusion technique, with protein solution at a concentration of 25 mg/ml in 0.1 M Tris-HCl (pH 7.5) and a reservoir consisting of 21%22% w/v PEG4000, 0.1 M sodium acetate, and 0.1 M Tris-HCl (pH 8.4). The crystallization drops are microseeded after 2024 hr. Crystal structure of recombinant enzyme containing a bound FMN solved at 1.5 A resolution. The NADP+-bound enzyme complex is determined at 1.65 A resolution

Han, W.; Wang, H.; Li, J.; Zhang, S.; Lu, W. Ferric chelate reductase 1 like protein (FRRS1L) associates with dynein vesicles and regulates glutamatergic synaptic transmission (2017), Front. Mol. Neurosci., 10, 402 .
Organisms: Mus musculus, Mus musculus C57B6
Protein: Frrs1l (B1AXV0) [Mus musculus, Mus musculus C57B6]
Function: malfunction (ferric chelate reductase 1 like protein (FRRS1L) mutations in human lead to epilepsy, choreoathetosis, and cognitive deficits. Overexpression of enzyme FRRS1L in hippocampal neurons does not change glutamatergic synaptic transmission, but single-cell knockout of FRRS1L strongly reduces the surface and total expression levels of GluA1 in cultured hippocampal neurons, and significantly decreases AMPAR-mediated synaptic transmission in mouse hippocampal pyramidal neurons) [Mus musculus]; physiological function (recombinant FRRS1L interacts with both GluA1 and GluA2 subunits of AMPA receptors, AMPARs, but does not form dimers/oligomers, in HEK293 cells. Important role of FRRS1L in the regulation of excitatory synaptic strength. FRRS1L is a component of native AMPAR complexes in the brain) [Mus musculus]
Localisation: enzyme localization study, overview [Mus musculus]; plasma membrane [Mus musculus]
Source tissue: brain (FRRS1L is a component of native AMPAR complexes in the brain) [Mus musculus]; hippocampus (native FRRS1L in hippocampus is localized at dynein, but not kinesin5B, vesicles) [Mus musculus]; enzyme localization study, overview [Mus musculus]; neuron (hippocampal primary neuron cultures) [Mus musculus]
Variants: enzyme knockout in neurons expressing FRRS1L sgRNAs [Mus musculus]
Cloning: recombinant expression in HEK293 cell plasma membrane [Mus musculus]
Names used: Ferric chelate reductase 1 like protein [Mus musculus]; FRRS1L [Mus musculus]

Solti, A.; Mueller, B.; Czech, V.; Sarvari, E.; Fodor, F. Functional characterization of the chloroplast ferric chelate oxidoreductase enzyme (2014), New Phytol., 202, 920-928 .
Organisms: Beta vulgaris
Protein: cv. Orbis
Natural substrates and products: 2 Fe(III)-siderophore + NADPH -> 2 Fe(II)-siderophore + NADP+ + H+
Substrates and products: 2 Fe(III)-siderophore + NADH -> 2 Fe(II)-siderophore + NAD+ + H+; reduction of Fe(III)-ethylenediaminetetraacetic acid is monitored spectrophotometrically by the Fe(II)-bathophenanthroline disulfonate complex formation for enzyme activity determination
Cofactors: the reaction rate is over 2.5times higher with NADPH than with NADH; NADH; NADPH (preferred, natural cofactor)
KM: FCR activity of inner envelope of chloroplast vesicles isolated from Fe-deficient plants shows clear biphasic kinetics. Using NADPH, biphasic saturation kinetics are measured with the first saturation found at KM = 0.0046 mM Fe(III)-EDTA, and the second saturation found at KM = 0.0557 mM Fe(III)-EDTA. In the presence of NADH, the saturation kinetics is monophasic, the sole saturation reaction rate is significantly lower, and the KM value of the reaction is significantly higher with 0.0834 mM Fe(III)-EDTA compared to the second saturation measured with NADPH. In vesicles isolated from Fe-sufficient plants, the affinity of the enzyme does not change with KM = 0.0042mM Fe(III)-EDTA. The second, low-affinity saturation point, KM = 0.155 mM Fe(III)-EDTA is significantly higher than that in Fe-sufficient plants, with a reaction rate that is also somewhat higher than in the envelope of chloroplast membranes of Fe-sufficient plants
Function: physiological function (iron has an essential role in the biosynthesis of chlorophylls and redox cofactors, and thus chloroplast iron uptake is a process of special importance. The chloroplast ferric chelate oxidoreductase (cFRO) has a crucial role in this process)
Localisation: chloroplast envelope
Source tissue: leaf
pH optimum: 6.5-7
pH range: 5.5-8 (activity range measured, inactivation at pH above 8.0, the enzyme is active at pH below pH 5.5)
Purification: isolation of chloroplasts and chloroplast envelope membranes from leaves. Before isolating chloroplasts, the chlorophyll content and photosynthetic activity of Fe-sufficient and Fe-deficient leaves are measured, as indicators of the iron nutrition status
Names used: cFRO; chloroplast ferric chelate oxidoreductase; FCR; ferric chelate oxidoreductase

Tian, Q.; Zhang, X.; Yang, A.; Wang, T.; Zhang, W.H. CIPK23 is involved in iron acquisition of Arabidopsis by affecting ferric chelate reductase activity (2016), Plant Sci., 46, 70-79 .
Organisms: Arabidopsis thaliana, Arabidopsis thaliana Col-0
Protein: FRO3 (F4I4K7), FRO2 (P92949), FRO5 (Q9FLW2) [Arabidopsis thaliana, Arabidopsis thaliana Col-0]
Natural substrates and products: 2 Fe(II)-siderophore + NAD(P)+ + H+ -> 2 Fe(III)-siderophore + NAD(P)H [Arabidopsis thaliana, Arabidopsis thaliana Col-0]
Substrates and products: 2 Fe(II)-ferrozine + NAD(P)+ + H+ -> 2 Fe(III)-ferrozine + NAD(P)H [Arabidopsis thaliana, Arabidopsis thaliana Col-0]
Cofactors: NADH [Arabidopsis thaliana]; NADPH [Arabidopsis thaliana]
Activators (+): CIPK23 (a protein kinase, required for enzyme activity because CIPK23 helps in iron aquisition. Involvement of calcium-dependent CBL-CIPK23 complexes in the regulation of iron acquisition) [Arabidopsis thaliana]
Function: malfunction (lesion of CIPK23 renders Arabidopsis mutants hypersensitive to iron deficiency by downregulating ferric chelate reductase activity, leading to chlorosis in young leaves and lower iron concentration than wild-type plants under iron-deficient conditions, phenotype, overview) [Arabidopsis thaliana]; metabolism (the protein kinase CIPK23 is involved in iron acquisition. Lesion of CIPK23 renders Arabidopsis mutants hypersensitive to iron deficiency, as evidenced by stronger chlorosis in young leaves and lower iron concentration than wild-type plants under iron-deficient conditions by downregulating ferric chelate reductase activity. Iron deficiency evokes an increase in cytosolic Ca2+ concentration, and the elevated Ca2+ binds to CBL1/CBL9, leading to activation of CIPK23, CBL-CIPK23complexes might be as nutritional sensors to sense and regulate the mineral homeostasis in Arabisopsis thaliana. Regulation of FCR activity by CIPK23 may not be achieved by modulation of genes FRO2, FRO3 and FRO5 at transcriptional level) [Arabidopsis thaliana]; physiological function (FCR activity in plants not only depends on FRO expression, abundance of FRO proteins, and but also depends on the levels of heme, ATP and NADPH/NADH) [Arabidopsis thaliana]
Expression: down-regulated (lesion of CIPK23 renders Arabidopsis mutants hypersensitive to iron deficiency by downregulating ferric chelate reductase activity) [Arabidopsis thaliana]
pH optimum: 5 (assay at) [Arabidopsis thaliana]
Cloning: gene FRO2, quantitative real-time PCR isozyme expression analysis [Arabidopsis thaliana]; gene FRO3, quantitative real-time PCR isozyme expression analysis [Arabidopsis thaliana]; gene FRO5, quantitative real-time PCR isozyme expression analysis [Arabidopsis thaliana]
Names used: FCR [Arabidopsis thaliana]; ferric chelate reductase [Arabidopsis thaliana]; FRO protein [Arabidopsis thaliana]; FRO2 [Arabidopsis thaliana]; FRO3 [Arabidopsis thaliana]; FRO5 [Arabidopsis thaliana]